TIF3 (SGD:S000006367)
GO-CAM causal activity model. Organism: Saccharomyces cerevisiae S288C.

Annotated activities:
- TIF3 has RNA binding [PMID 7543843]
- TIF3 has RNA strand annealing activity [PMID 7543843]
- TIF3 has RNA strand-exchange activity [PMID 9769100]
- TIF3 has mRNA binding [PMID 23222640]
- TIF3 acts in eukaryotic translation initiation factor 4F complex assembly [PMID 23184954]
- TIF3 acts in translational initiation [PMID 7543843]
- TIF3 acts in cytoplasmic translation [PMID 8404865]
- TIF3 acts in eukaryotic translation initiation factor 4F complex assembly (input TIF1) [PMID 23184954]
- TIF3 acts in eukaryotic translation initiation factor 4F complex assembly (input TIF4632) [PMID 23184954]
- TIF3 acts in formation of translation preinitiation complex [PMID 23236192]
- TIF3 has ribosomal small subunit binding [PMID 23236192]
- TIF3 has single-stranded RNA binding [PMID 23236192]
Other statements:
- TIF3 (located in cytoplasmic stress granule) [PMID 26777405]